aclacinomycins
Homo sapiens, Comparative Toxicogenomics Database, MeSH C011157

Aclacinomycins results in decreased expression of mRNA:
- BIRC2, BIRC3 (PMID 15498119)

Aclacinomycins results in decreased activity of protein:
- NR3C1 (PMID 19255438)
